Hbs1l (MGI:MGI:1891704)
GO-CAM causal activity model. Organism: Mus musculus.

Annotated activities:
- Hbs1l has GTP binding [PMID 9872408]